Pathway figure: Metabolic Reprogramming in Cancer Cells Supporting Enhanced Growth and Proliferation
Paper: Mechanisms of Metabolic Reprogramming in Cancer Cells Supporting Enhanced Growth and Proliferation. Chelsea Schiliro, et al. Cells. 2021 May;10(5):1056. PMC8146072, F13
Text mining of the figure suggests these Homo sapiens genes: TNF, CASP3, CASP7, BID, BAD, BAX
Text mining of the figure suggests these Mus musculus genes: Tnf, Casp3, Casp7, Bid, Bad, Bax

Caption: Regulation of apoptosis through metabolism in cancer. Apoptosis can be induced via intrinsic or extrinsic stress. Intrinsic stress results in the activation of pro-apoptotic proteins that then activate B-cell lymphoma 2 (Bcl-2)-associated X protein (BAX) and Bcl-2-homologous antagonist killer (BAK) in the mitochondria to facilitate cytochrome c (cyt c) release via mitochondrial outer membrane polarization. Cytochrome c release results in the formation of the apoptosome, which leads to the activation of caspase 3 (Casp3) and caspase 7 (Casp7). Casp3 and Casp7 then induce apoptosis. Extrinsic stress results in the formation of the Death Inducing Signaling Complex (DISC), which can directly activate apoptosis or trigger intrinsic apoptosis via BH3 interacting-domain death agonist (BID) cleavage to truncated BID (tBID). Cancer avoids apoptosis through multiple metabolism-mediated mechanisms, including reduction of reactive oxygen species (ROS) via the upregulation of glycolysis and glucose uptake, inhibition of pro-apoptotic proteins via growth factor signaling, inhibition of cyt c release via upregulation of the pentose phosphate pathway (PPP), inhibition of BID cleavage via hypoxia-inducible factor 1 (HIF-1), and inhibition of effector caspases via the upregulation of ceramide metabolism. Akt; protein kinase B, BAD; Bcl-2 associated death promoter, BIM; Bcl-2-like protein 11, BCL-W; Bcl-like protein 2, BCL-XL; Bcl-extra-large, MCL-1; myeloid-cell leukemia 1, NOXA; phorbol-12-myristate-13-acetate-induced protein 1, PUMA; p53 upregulated modulator of apoptosis. Figure created with BioRender.com (accessed on 26 March 2021).
